Organism: Salmonella newport (strain SL254)

Sub-pathway: L-serine from 3-phospho-D-glycerate
Step 2 of 3: Phosphoserine aminotransferase, gene serC (SNSL254_A1010), UniProt B4T141, EC 2.6.1.52
  O-phospho-L-serine + 2-oxoglutarate = 3-phosphooxypyruvate + L-glutamate [RHEA:14329]
  4-(phosphooxy)-L-threonine + 2-oxoglutarate = (R)-3-hydroxy-2-oxo-4-phosphooxybutanoate + L-glutamate [RHEA:16573]
  Cofactors: pyridoxal 5'-phosphate
  Location: Cytoplasm
  Evidence for the pathway: by sequence model

Pathway: L-serine biosynthesis (amino-acid biosynthesis) in Salmonella newport (strain SL254).
